triphenyl bismuth
Homo sapiens, Comparative Toxicogenomics Database, MeSH C076672

Interactions in context:
- triphenyl bismuth inhibits the reaction [Rosiglitazone binds to PPARG protein] (PMID 27725436)
- triphenyl bismuth inhibits the reaction [Alitretinoin binds to RXRA protein] (PMID 27725436)
